Mitochondrial ATP production, decreased leads to Cuproptosis, increased
Key event relationship 3576, AOP-Wiki
Upstream event: Mitochondrial ATP production, decreased
Downstream event: Cuproptosis, increased

Part of:
- Increase of intracellular copper leading to cuproptosis via interference with energy metabolism (AOP 590)